Glycosphingolipid biosynthesis - ganglio series (ec00604)

Organism: Escherichia coli K-12 MG1655
Source: ECMDB

Proteins
Beta-galactosidase (lacZ, b0344, P00722); Beta-galactosidase (lacZ, G0ZKW2); Beta-hexosaminidase (nagZ, b1107, P75949); Evolved beta-galactosidase subunit alpha (ebgA, b3076, P06864)